MNXR185070: chlorophyllide a reductase

Reaction: 3-acetyl-3-devinylchlorophyllide a + ATP + 2 Reduced-ferredoxins + H2O = ADP + 2 Oxidized-ferredoxins + Bacteriochlorophyllide a + phosphate
Not balanced or not checked.
EC numbers: 1.3.7.15 (chlorophyllide a reductase)

The same reaction in each source database:
- ModelSEED rxn43296: ADP + Phosphate + Bacteriochlorophyllide a + 2 Oxidized-ferredoxins = H2O + ATP + 2 H+ + 2 Reduced-ferredoxins + 3-acetyl-3-devinylchlorophyllide a
